STIM2
Organism: Homo sapiens
Identifier: Q9P246
Protein name: Stromal interaction molecule 2

Regulation collected from pathway and interaction resources:
1. AR (Androgen receptor) regulates transcription of STIM2 [HTRIdb; PMID 20610535]
2. FOXP3 (Forkhead box protein P3) regulates transcription of STIM2 [HTRIdb; PMID 20554955]
3. Binding partners, no direction known: PRPF40A [HPRD, SPIKE; PMID 15231748, 16713569]; STIM1 [HINT, HPRD, IntAct, SPIKE; PMID 11463338, 33961781, 35271311, 17145710]

Intercellular roles and location: intracellular, transmembrane